erdR regulon
Pseudomonas aeruginosa PAO1, Abasy Atlas

Regulator gene: PA3604, response regulator ErdR

Activated targets (1):
- acsA1 (PA0887), acetyl-CoA synthetase: strong evidence
